pseudouridine 5'-phosphate(2-)
Type: small molecule
Organism: Homo sapiens
Identifier: CHEBI:58380

Curated causal relations that act on it:
- PUDP (Pseudouridine-5'-phosphatase) down-regulates the quantity of pseudouridine 5'-phosphate(2-) (small molecule) by chemical modification.
  Evidence (PMID 20722631; Homo sapiens): Purified human recombinant HDHD1 dephosphorylated pseudouridine 5′-phosphate with a kcat of 1.6 s−1, a Km of 0.3 μM and a catalytic efficiency at least 1000-fold higher than that on which it acted on other phosphate esters, including 5′-UMP.